TRAF6-MALT1 complex
Homo sapiens, CORUM

The CARD domain protein BCL10 and paracaspase MALT1 are essential for the activation of IkappaB kinase (IKK) and NF-kappaB in response to T cell receptor (TCR) stimulation. TRAF6 ubiquitin ligase and TAK1 protein kinase mediate IKK activation by BCL10 and MALT1. MALT1 binds to TRAF6 through the C-terminal binding sites and induces the oligomerization of TRAF6 to activate IKK. MALT1 (824 aa) = splice variant/isoform.

Functions: enzyme activator activity; positive regulation of catalytic activity
Cell line: lymphocyte
Purification: coimmunoprecipitation
Reference: PMID 15125833

Subunits (2):
- MALT1 (MALT1 paracaspase): Mucosa-associated lymphoid tissue lymphoma translocation protein 1
- TRAF6 (TNF receptor associated factor 6): TNF receptor-associated factor 6
